Organism: Helicobacter pylori (strain ATCC 700392 / 26695) (Campylobacter pylori)

Sub-pathway: L-proline from L-glutamate 5-semialdehyde
Step 1 of 1: Pyrroline-5-carboxylate reductase, gene proC (HP_1158), UniProt O25773, EC 1.5.1.2
  L-proline + NADP(+) = (S)-1-pyrroline-5-carboxylate + NADPH + 2 H(+) [RHEA:14109]
  L-proline + NAD(+) = (S)-1-pyrroline-5-carboxylate + NADH + 2 H(+) [RHEA:14105]
  Location: Cytoplasm
  Function: Catalyzes the reduction of 1-pyrroline-5-carboxylate (PCA) to L-proline.
  Evidence for the pathway: by sequence model

Pathway: L-proline biosynthesis (amino-acid biosynthesis) in Helicobacter pylori (strain ATCC 700392 / 26695) (Campylobacter pylori).
